SERPINB2: pathway-derived functional interactions
Reactome functional interaction network. Organism: Homo sapiens.

- SERPINB2 acts on [catalysis, same complex, shared input] PLAU, PLAUR.
- SERPINB2 is acted on by [expression control] JUN, NFKB1, SP1.